Rsrc1 (MGI:MGI:1914130)
Organism: Mus musculus
Type: Gene Ontology causal activity model

Annotated activities:
- Rsrc1 acts causally upstream of or within nucleocytoplasmic transport [PMID 15798186]
- Rsrc1 acts causally upstream of or within RNA splicing [PMID 15798186]
- Rsrc1 acts causally upstream of or within protein phosphorylation [PMID 15798186]
- Rsrc1 acts causally upstream of or within response to antibiotic [PMID 15798186]
- Rsrc1 acts causally upstream of or within alternative mRNA splicing, via spliceosome [PMID 15798186]
- Rsrc1 has protein binding; input Rbm39 [PMID 15798186]
- Rsrc1 has protein binding; input Luc7l [PMID 15798186]
- Rsrc1 has protein binding; input U2af1 [PMID 15798186]
- Rsrc1 has protein binding; input Srsf1 [PMID 15798186]
- Rsrc1 has protein binding; input Son [PMID 15798186]
- Rsrc1 has protein binding; input Srsf5 [PMID 15798186]
Other statements:
- Rsrc1 (located in nuclear speck) [PMID 15798186]
- Rsrc1 (located in nucleus) [PMID 15798186]